Candidate Homo sapiens genes, from OCR of the figure and alias matching: NAPRT, CD38, NAMPT, NNMT

Caption: Diet supplies nicotinamide, nicotinic acid, and nicotinamide riboside as well as the essential amino acid tryptophan. Tryptophan can be degraded to synthesise nicotinamide when there is dietary stress by the kynurenine ‘de novo’ ‘immune tolerance’ pathway. Symbionts, whether in gut or TB, are a backup source as is ‘autocarnivory’. Salvage pathways are extensive and efficient to conserve NAD/nicotinamide as NAD consumers mean that there is a continuous need for replenishment. Many are involved in repair and disease processes and ageing. Excess nicotinamide can be excreted after a methylation reaction by NNMT. NNMT, indicates nicotinamide N-methyltransferase; TB, tuberculosis.
Paper: Meat Intake and the Dose of Vitamin B3 – Nicotinamide: Cause of the Causes of Disease Transitions, Health Divides, and Health Futures?. Lisa J Hill, et al. Int J Tryptophan Res. 2017;10:1178646917704662. PMC5419340, Figure 2
Pathway figure: Diet supplies nicotinamide, nicotinic acid, and nicotinamide riboside as well as the essential amino acid tryptophan
